Taurine biosynthesis in Caenorhabditis elegans

Class: Organosulfur biosynthesis

Sub-pathway: hypotaurine from L-cysteine
Step 1 of 2: Cysteine dioxygenase 1, gene cdo-1, UniProt Q20893, EC 1.13.11.20
  L-cysteine + O2 = 3-sulfino-L-alanine + H(+) [RHEA:20441]
  Cofactors: Fe cation
